MNXR101833: Beta-N-acetylhexosaminidase, lysosomal

Reaction: Chondroitin sulfate D (GlcNAc6S-GlcA2S), degradation product 5 + H2O = N-acetyl-D-galactosamine + Chondroitin sulfate D (GlcNAc6S-GlcA2S), degradation product 6
Not balanced or not checked.
Compounds:
- Chondroitin sulfate D (GlcNAc6S-GlcA2S), degradation product 5 (MNXM10950; biggM:cs_d_deg5)
- H2O (WATER; mnx:WATER), H2O, charge 0, SMILES [H]O[H]
- N-acetyl-D-galactosamine (MNXM1105933; chebi:28037), C8H15NO6, charge 0, SMILES CC(=O)N[C@H]1C(O)O[C@H](CO)[C@H](O)[C@@H]1O
- Chondroitin sulfate D (GlcNAc6S-GlcA2S), degradation product 6 (MNXM8408; biggM:cs_d_deg6)

The same reaction in each source database:
- BiGG NACHEX7ly (Beta-N-acetylhexosaminidase, lysosomal): N-Acetyl-D-galactosamine + Chondroitin sulfate D (GlcNAc6S-GlcA2S), degradation product 6 = Chondroitin sulfate D (GlcNAc6S-GlcA2S), degradation product 5 + H2O H2O
